Regulon: Lysine regulon
Species: Shewanella sediminis HAW-EB3
Database: RegPrecise 3
Biological process: Lysine biosynthesis
Effector: Lysine
Regulator family: RF00168
Regulog: Lysine - Shewanellaceae
Regulator type: RNA regulatory element
Size: 3 genes in 2 operons
Method: comparative genomics reconstruction; positions are relative to the first gene's start codon

Regulated operons:
Operon lysC-dapA
  Element: GGTACAGAAGAGGAG... at -309 (score 79.5)
  lysC (Ssed_0817): Aspartokinase (EC 2.7.2.4)
  dapA (Ssed_0818): Dihydrodipicolinate synthase (EC 4.2.1.52)
Operon lysW
  Element: TGAGAAGTAGAGGTG... at -300 (score 109.8)
  lysW (Ssed_1447): Predicted lysine transporter, NhaC family
